ModelSEED biochemistry: compounds

Anthocyanidin 3-O-sophoroside (cpd31121): formula C27H28O15R2, charge 0, mass 0.0; SMILES *c1cc(-c2[o+]c3cc(O)cc([O-])c3cc2O[C@@H]2O[C@H](CO)[C@@H](O)[C@H](O)[C@H]2O[C@@H]2O[C@H](CO)[C@@H](O)[C@H](O)[C@H]2O)cc(*)c1O; KEGG C20471; reaction: UDP-glucose + Anthocyanidin 3-O-beta-D-glucoside <=> UDP + H+ + Anthocyanidin 3-O-sophoroside (rxn40112)
Anthocyanidin 3-O-[2-O-(4-coumaroyl)-alpha-L-rhamnosyl-(1->6)-beta-D-glucoside] (cpd31122): formula C36H34O16R2, charge 0, mass 0.0; SMILES *c1cc(-c2[o+]c3cc(O)cc([O-])c3cc2O[C@@H]2O[C@H](CO[C@@H]3O[C@@H](C)[C@H](O)[C@@H](O)[C@H]3OC(=O)/C=C/c3ccc(O)cc3)[C@@H](O)[C@H](O)[C@H]2O)cc(*)c1O; KEGG C20472; reaction: UDP-glucose + Anthocyanidin 3-O-[2-O-(4-coumaroyl)-alpha-L-rhamnosyl-(1->6)-beta-D-glucoside] <=> UDP + H+ + Anthocyanidin 3-O-[2-O-(4-coumaroyl)-alpha-L-rhamnosyl-(1->6)-beta-D-glucoside] 5-O-beta-D-glucoside (rxn40113)
Anthocyanidin 3-O-[2-O-(4-coumaroyl)-alpha-L-rhamnosyl-(1->6)-beta-D-glucoside] 5-O-beta-D-glucoside (cpd31123): formula C42H44O21R2, charge 0, mass 0.0; SMILES *c1cc(-c2[o+]c3cc([O-])cc(O[C@@H]4O[C@H](CO)[C@@H](O)[C@H](O)[C@H]4O)c3cc2O[C@@H]2O[C@H](CO[C@@H]3O[C@@H](C)[C@H](O)[C@@H](O)[C@H]3OC(=O)/C=C/c3ccc(O)cc3)[C@@H](O)[C@H](O)[C@H]2O)cc(*)c1O; KEGG C20473; reaction: UDP-glucose + Anthocyanidin 3-O-[2-O-(4-coumaroyl)-alpha-L-rhamnosyl-(1->6)-beta-D-glucoside] <=> UDP + H+ + Anthocyanidin 3-O-[2-O-(4-coumaroyl)-alpha-L-rhamnosyl-(1->6)-beta-D-glucoside] 5-O-beta-D-glucoside (rxn40113)
Anthocyanidin 5-O-beta-D-glucoside 3-O-beta-D-sambubioside (cpd31124): formula C32H36O19R2, charge 0, mass 0.0; SMILES *c1cc(-c2[o+]c3cc([O-])cc(O[C@@H]4O[C@H](CO)[C@@H](O)[C@H](O)[C@H]4O)c3cc2O[C@@H]2O[C@H](CO)[C@@H](O)[C@H](O)[C@H]2O[C@@H]2OC[C@@H](O)[C@H](O)[C@H]2O)cc(*)c1O; KEGG C20474; reaction: UDP-glucose + Anthocyanidin 3-O-beta-D-sambubioside <=> UDP + H+ + Anthocyanidin 5-O-beta-D-glucoside 3-O-beta-D-sambubioside (rxn40114)
Sporulenol (cpd31125): formula C35H58O, charge 0, mass 494.4488; SMILES CC1=CCC([C@H](C)CC[C@@H]2[C@@]3(C)CC[C@H]4[C@@](C)(CC[C@H]5C(C)(C)CCC[C@]45C)[C@@H]3CC[C@@]2(C)O)=CC1; InChIKey XKBZJGQFALBSTF-HVUBKZQBSA-N; synonyms (1R,2R,4aS,4bR,6aS,10aS,10bR,12aS)-2,4b,7,7,10a,12a-Hexamethyl-1-[(3R)-3-(4-methylcyclohexa-1,4-dien-1-yl)butyl]octadecahydrochrysen-2-ol; KEGG C20475; reaction: H2O + tetraprenyl-beta-curcumene => Sporulenol (rxn40115)
(-)-alpha-Isocomene (cpd31127): formula C15H24, charge 0, mass 204.1878; SMILES CC1=C[C@]2(C)CCC[C@@]23[C@H](C)CC[C@@]13C; InChIKey SAOJPWFHRMUCFN-UQOMUDLDSA-N; synonyms (-)-isocomene; (1R,3aS,5aS,8aR)-1,3a,4,5a-Tetramethyl-1,2,3,3a,5a,6,7,8-octahydrocyclopenta[c]pentalene; (1R,3aS,5aS,8aR)-1,3a,4,5a-tetramethyl-1,2,3,3a,5a,6,7,8-octahydrocyclopenta[c]pentalene; KEGG C20477; ChEBI 68666; reaction: Farnesyldiphosphate <=> PPi + (-)-alpha-Isocomene (rxn40118)
(E)-2-epi-beta-Caryophyllene (cpd31128): formula C15H24, charge 0, mass 204.1878; SMILES C=C1CC/C=C(\C)CC[C@@H]2[C@H]1CC2(C)C; InChIKey NPNUFJAVOOONJE-QWAJQTJBSA-N; synonyms (1R,4E,9R)-4,11,11-trimethyl-8-methylidenebicyclo[7.2.0]undec-4-ene; 2-epi-(E)-beta-Caryophyllene; 2-epi-(E)-beta-caryophyllene; 9-epi-(E)-caryophyllene; 9-epi-beta-caryophyllene; 9-epi-caryophyllene; KEGG C20478; MetaCyc CPD-14799; ChEBI 68667; reaction: Farnesyldiphosphate => PPi + (E)-2-epi-beta-Caryophyllene (rxn40119)
Valerena-4,7(11)-diene (cpd31129): formula C15H24, charge 0, mass 204.1878; SMILES CC(C)=C[C@@H]1CC[C@@H](C)[C@H]2CCC(C)=C12; InChIKey MZZFDMZYIBWOOA-KWCYVHTRSA-N; synonyms (4S,7R,7aR)-3,7-Dimethyl-4-(2-methylprop-1-en-1-yl)-2,4,5,6,7,7a-hexahydro-1H-indene; (4S,7R,7aR)-3,7-dimethyl-4-(2-methylprop-1-en-1-yl)-2,4,5,6,7,7a-hexahydro-1H-indene; (4S,7R,7aR)-3,7-dimethyl-4-(3,3-dimethylallyl)-2,4,5,6,7,7a-hexahydro-1H-indene; valerena-1,10-diene; KEGG C20480; MetaCyc CPD-14800; ChEBI 68625; reaction: Farnesyldiphosphate => PPi + Valerena-4,7(11)-diene (rxn40121)
cis-Abienol (cpd31130): formula C20H34O, charge 0, mass 290.261; SMILES C=C/C(C)=C\C[C@@H]1[C@@]2(C)CCCC(C)(C)[C@@H]2CC[C@@]1(C)O; InChIKey ZAZVCYBIABTSJR-SZAPHMHZSA-N; synonyms (12Z)-Abienol; (12Z)-Labda-12,14-dien-8alpha-ol; (12Z)-labda-12,14-dien-8alphaol; (1R,2R,4aS,8aS)-2,5,5,8a-tetramethyl-1-[(2Z)-3-methylpenta-2,4-dien-1-yl]decahydronaphthalen-2-ol; (Z)-Abienol; (Z)-Labda-12,14-dien-8-ol; Z-abienol; KEGG C20481; MetaCyc CPD-14803; ChEBI 68624; reaction: (13E)-8alpha-hydroxylabda-13-en-15-yl diphosphate => PPi + cis-Abienol (rxn40122)
(4S)-4-Hydroxy-2-oxoglutarate (cpd31131): formula C5H4O6, charge -2, mass 162.0164; SMILES O=C([O-])C(=O)C[C@H](O)C(=O)[O-]; InChIKey WXSKVKPSMAHCSG-REOHCLBHSA-L; synonyms (2S)-2-hydroxy-4-oxopentanedioate; (S)-2-Hydroxy-4-oxopentanedioate; (S)-2-hydroxy-4-oxopentanedioate; L-4-Hydroxy-2-oxoglutarate; L-4-hydroxy-2-ketoglutarate; L-4-hydroxy-2-oxoglutarate; KEGG C20485; MetaCyc CPD-15016; ChEBI 71685; reaction: (4S)-4-Hydroxy-2-oxoglutarate <=> Pyruvate + Glyoxalate (rxn40125)
Pelargonidin 5-O-beta-D-glucoside 3-O-beta-D-sambubioside (cpd31138): formula C32H38O19, charge 0, mass 727.2086; SMILES [O-]c1cc(O[C@@H]2O[C@H](CO)[C@@H](O)[C@H](O)[C@H]2O)c2cc(O[C@@H]3O[C@H](CO)[C@@H](O)[C@H](O)[C@H]3O[C@@H]3OC[C@@H](O)[C@H](O)[C@H]3O)c(-c3ccc(O)cc3)[o+]c2c1; InChIKey NNEATHLRLZWIRN-MRBLLYQQSA-N; KEGG C20492; reaction: UDP-glucose + Pelargonidin 3-O-beta-D-sambubioside => UDP + H+ + Pelargonidin 5-O-beta-D-glucoside 3-O-beta-D-sambubioside (rxn40133)
Cyanidin 5-O-beta-D-glucoside 3-O-beta-D-sambubioside (cpd31139): formula C32H38O20, charge 0, mass 743.2035; SMILES [O-]c1cc(O[C@@H]2O[C@H](CO)[C@@H](O)[C@H](O)[C@H]2O)c2cc(O[C@@H]3O[C@H](CO)[C@@H](O)[C@H](O)[C@H]3O[C@@H]3OC[C@@H](O)[C@H](O)[C@H]3O)c(-c3ccc(O)c(O)c3)[o+]c2c1; InChIKey OLBLWNPOURNBCY-MRBLLYQQSA-N; KEGG C20493; reaction: UDP-glucose + Cyanidin 3-O-beta-D-sambubioside => UDP + H+ + Cyanidin 5-O-beta-D-glucoside 3-O-beta-D-sambubioside (rxn40134)
Delphinidin 5-O-beta-D-glucoside 3-O-beta-D-sambubioside (cpd31140): formula C32H38O21, charge 0, mass 759.1984; SMILES [O-]c1cc(O[C@@H]2O[C@H](CO)[C@@H](O)[C@H](O)[C@H]2O)c2cc(O[C@@H]3O[C@H](CO)[C@@H](O)[C@H](O)[C@H]3O[C@@H]3OC[C@@H](O)[C@H](O)[C@H]3O)c(-c3cc(O)c(O)c(O)c3)[o+]c2c1; InChIKey SVKUZBZQDMYGEP-AHKATGCTSA-N; KEGG C20494; reaction: UDP-glucose + Delphinidin 3-O-beta-D-sambubioside => UDP + H+ + Delphinidin 5-O-beta-D-glucoside 3-O-beta-D-sambubioside (rxn40135)
4-Acetamido-4,6-dideoxy-alpha-D-galactosyl-(1->4)-N-acetyl-beta-D-mannosaminuronosyl-(1->4)-N-acetyl-alpha-D-glucosaminyl-diphospho-ditrans,octacis-undecaprenol (cpd31144): formula C79H126N3O22P2, charge -3, mass 1533.8543; SMILES CC(=O)N[C@@H]1[C@H](O[C@H]2[C@H](O)[C@@H](NC(C)=O)[C@@H](OP(=O)([O-])OP(=O)([O-])OC/C=C(/C)CC/C=C(/C)CC/C=C(/C)CC/C=C(/C)CC/C=C(/C)CC/C=C(/C)CC/C=C(/C)CC/C=C(/C)CC/C=C(\C)CC/C=C(\C)CCC=C(C)C)O[C@@H]2CO)O[C@H](C(=O)[O-])[C@@H](O[C@H]2O[C@H](C)[C@H](NC(C)=O)[C@H](O)[C@H]2O)[C@@H]1O; InChIKey PSONHUYFSWYIME-QSIPGKSISA-K; synonyms Lipid III; Und-PP-GlcNAc-ManNAcA-Fuc4NAc; KEGG C20498; reaction: dTDP-4-acetamido-4,6-dideoxy-D-galactose + N-Acetyl-beta-D-mannosaminuronosyl-(1->4)-N-acetyl-alpha-D-glucosaminyl-diphospho-ditrans,octacis-undecaprenol <=> H+ + dTDP + 4-Acetamido-4,6-dideoxy-alpha-D-galactosyl-(1->4)-N-acetyl-beta-D-mannosaminuronosyl-(1->4)-N-acetyl-alpha-D-glucosaminyl-diphospho-ditrans,octacis-undecaprenol (rxn40141)
Lolitrem K (cpd31174): formula C37H47NO6, charge 0, mass 601.3403; SMILES C=C(C)[C@H]1O[C@H]2CC[C@@]3(C)[C@@](O)(CC[C@H]4Cc5c([nH]c6ccc7c(c56)C[C@@H]5[C@@H](C7=O)C(C)(C)OC5(C)C)[C@@]43C)[C@]23O[C@@H]3[C@@H]1O; InChIKey WKUCFTWHKWDORS-UQJAYCGQSA-N; KEGG C20533
Lolitrem J (cpd31183): formula C39H51NO8, charge 0, mass 661.3615; SMILES CC(=O)OC(C)(C)[C@H]1O[C@H]2CC[C@@]3(C)[C@@](O)(CC[C@H]4Cc5c([nH]c6ccc7c(c56)C[C@@H]5[C@@H](C7=O)C(C)(C)OC5(C)C)[C@@]43C)[C@]23O[C@@H]3[C@@H]1O; InChIKey VNMQQZRCEWTMBA-RBWQMGEFSA-N; KEGG C20549
Terpendole K (cpd31186): formula C32H39NO5, charge 0, mass 517.2828; SMILES CC(C)=C[C@H]1O[C@H]2[C@H]3O[C@@]34C(=CC[C@@]3(C)[C@@]4(O)CC[C@H]4Cc5c([nH]c6ccccc56)[C@@]43C)O[C@@H]2C(C)(C)O1; InChIKey LUGOSEHTWGECJM-KYKWBTGESA-N; KEGG C20552; reaction: Terpendole C <=> 2 H+ + Terpendole K (rxn40197)
Aflatrem (cpd31189): formula C32H39NO4, charge 0, mass 501.2879; SMILES C=CC(C)(C)c1cccc2[nH]c3c(c12)C[C@@H]1CC[C@@]2(O)C4=CC(=O)[C@@H]5O[C@@]4(CC[C@]2(C)[C@@]31C)OC5(C)C; InChIKey YVDJBQQJIDPRKP-SLUQHKSNSA-N; KEGG C20555; MetaCyc CPD-16963; reaction: DMAPP + Paspalinine <=> PPi + Aflatrem (rxn40184)
alpha-PC-M6 (cpd31190): formula C27H35NO3, charge 0, mass 421.2617; SMILES CC(C)(O)[C@H]1O[C@H]2CC[C@@]3(C)[C@@H](CC[C@H]4Cc5c([nH]c6ccccc56)[C@@]43C)C2=C[C@@H]1O; InChIKey FROHWGGMFSFTTA-JJDIRLSQSA-N; synonyms alpha-10-Hydroxy-12-demethyl-11,12-dehydropaspaline; alpha-10-hydroxy-12-demethyl-11,12-dehydropaspaline; KEGG C20558; MetaCyc CPD-16751
21,22-Diprenylpaxilline (cpd31191): formula C37H49NO4, charge 0, mass 571.3662; SMILES CC(C)=CCc1cc2[nH]c3c(c2cc1CC=C(C)C)C[C@@H]1CC[C@@]2(O)C4=CC(=O)[C@@H](C(C)(C)O)O[C@H]4CC[C@]2(C)[C@@]31C; InChIKey YMPSZJNRZBHLRI-OGYDQXLWSA-N; KEGG C20561; MetaCyc CPD-16745; reaction: 2 DMAPP + Paxilline => 2 PPi + 21,22-Diprenylpaxilline (rxn40181)
Fumitremorgin A (cpd31193): formula C32H41N3O7, charge 0, mass 579.2945; SMILES COc1ccc2c3c4n(c2c1)[C@@H](C=C(C)C)OOC(C)(C)C[C@@H]4N1C(=O)[C@@H]2CCCN2C(=O)[C@]1(O)[C@H]3OCC=C(C)C; InChIKey ACGHJVZDNQZJOV-BMOJZYMJSA-N; synonyms (5R,10S,10aR,14aS,15bS)-10a-hydroxy-7-methoxy-2,2-dimethyl-10-[(3-methylbut-2-en-1-yl)oxy]-5-(2-methylprop-1-en-1-yl)-1,10,10a,14,14a,15b-hexahydro-12H-3,4-dioxa-5a,11a,15a-triazacycloocta[1,2,3-lm]indeno[5,6-b]fluorene-11,15(H,13H)-dione; KEGG C20564; MetaCyc CPD-15261; ChEBI 72766; reaction: DMAPP + Verruculogen => PPi + Fumitremorgin A (rxn40169)
alpha-1,5-L-Arabinotetraose (cpd31196): formula C20H34O17, charge 0, mass 546.1796; SMILES OC[C@@H]1O[C@@H](OC[C@@H]2O[C@@H](OC[C@@H]3O[C@@H](OC[C@@H]4OC(O)[C@H](O)[C@H]4O)[C@H](O)[C@H]3O)[C@H](O)[C@H]2O)[C@H](O)[C@H]1O; InChIKey SSTRHYGKXBFFON-KDVZLBJDSA-N; KEGG C20572
Aldotetraouronic acid (cpd31197): formula C22H35O19, charge -1, mass 604.1851; SMILES CO[C@H]1[C@H](O)[C@@H](O)[C@@H](O[C@H]2[C@H](O[C@@H]3CO[C@@H](O[C@@H]4COC(O)[C@H](O)[C@H]4O)[C@H](O)[C@H]3O)OC[C@@H](O)[C@@H]2O)O[C@@H]1C(=O)[O-]; InChIKey DWUMRQPTCMDVJD-NREUCUKASA-M; synonyms 4-O-methyl-alpha-D-glucuronosyl-(1->2)-beta-D-xylosyl-(1->4)-beta-D-xylosyl-(1->4)-D-xylose; U4m2XX; KEGG C20573; MetaCyc CPD-25623; reaction: H2O + a 4-O-methyl-D-glucurono-D-xylan <=> Aldotetraouronic acid (rxn59722)
Kunzeaol (cpd31198): formula C15H26O, charge 0, mass 222.1984; SMILES C/C1=C\[C@H](O)[C@@H](C(C)C)CC/C(C)=C/CC1; InChIKey PXMCURAOQSNMOZ-MDKMTUDGSA-N; synonyms (1R,2E,6E,10R)-10-isopropyl-3,7-dimethylcyclodeca-2,6-dien-1-ol; (1R,2E,6E,10R)-3,7-Dimethyl-10-isopropylcyclodeca-2,6-dienol; 6beta-Hydroxygermacra-1(10),4-diene; 6beta-hydroxygermacra-1(10),4-diene; KEGG C20576; MetaCyc CPD-15241; ChEBI 72776; reaction: H2O + Farnesyldiphosphate => PPi + Kunzeaol (rxn40278)
6-Tuliposide A (cpd31199): formula C11H18O8, charge 0, mass 278.1002; SMILES C=C(CCO)C(=O)OC[C@H]1OC(O)[C@H](O)[C@@H](O)[C@@H]1O; InChIKey NABVFHUVYXEKSQ-OGADHKOYSA-N; synonyms 6-O-(4-Hydroxy-2-methylenebutanoyl)-D-glucose; 6-O-(4-hydroxy-2-methylenebutanoyl)-D-glucopyranose; 6-O-(4-hydroxy-2-methylenebutanoyl)-D-glucose; KEGG C20577; MetaCyc CPD-15227; ChEBI 72781; reaction: 6-Tuliposide A => D-Glucose + Tulipalin A (rxn40279)
Tulipalin A (cpd31200): formula C5H6O2, charge 0, mass 98.0368; SMILES C=C1CCOC1=O; InChIKey GSLDEZOOOSBFGP-UHFFFAOYSA-N; synonyms 2-Methylenebutanolactone; 3-Methylenedihydro-2(3H)-furanone; 3-methylideneoxolan-2-one; Dihydro-3-methylene-2(3H)-furanone; alpha-Methylene butyrolactone; alpha-methylene gamma-butyrolactone; alpha-methylene-gamma-butyrolactone; alpha-methylidene-gamma-butyrolactone; KEGG C20578; MetaCyc CPD-15228; ChEBI 104120; reaction: 6-Tuliposide A => D-Glucose + Tulipalin A (rxn40279)